A compound

Properties:
Formula: C16H27N3O12P2
Exact mass: 515.1070
Mol weight: 515.35

Reactions:
dTDP-4-oxo-2,3,6-trideoxy-D-glucose + L-Glutamate <=> this compound + 2-Oxoglutarate (R08931, EC 2.6.1.110)
this compound + 2 S-Adenosyl-L-methionine <=> dTDP-D-forosamine + 2 S-Adenosyl-L-homocysteine (R08932, EC 2.1.1.324)
S-Adenosyl-L-methionine + this compound <=> S-Adenosyl-L-homocysteine + dTDP-4-(methylamino)-2,3,4,6-tetradeoxy-D-glucose (R11452, EC 2.1.1.324)

Pathways:
Polyketide sugar unit biosynthesis (map00523)
Metabolic pathways (map01100)
Biosynthesis of secondary metabolites (map01110)
Biosynthesis of nucleotide sugars (map01250)

Modules:
dTDP-D-forosamine biosynthesis (M00802)

Name of this compound: dTDP-4-amino-2,3,4,6-tetradeoxy-D-glucose
KEGG compound C18033
Also called: dTDP-[(2R,5S,6R)-5-aminotetrahydro-6-methyl-2H-pyran-2-yl] ester; dTDP-4-amino-2,3,4,6-tetradeoxy-alpha-D-erythro-hexopyranose

Cross-references:
PubChem: 96024253
